MNXR124061: diffusion of an inorganic compound

Reaction: inorganic molecular entity (MNXM57420) [side 1] = inorganic molecular entity (MNXM57420) [side 2]
Mass and charge balanced. Transport between compartments.

The same reaction in each source database:
- MetaCyc TRANS-RXN0-600 (diffusion of an inorganic compound): an inorganic compound [inside] <=> an inorganic compound [outside]
